HrcA regulon
Listeria welshimeri serovar 6b str. SLCC5334, RegPrecise 3

Biological process: Heat shock response
Effector: Heat shock
Regulator family: HrcA
Regulator locus tag: lwe1490
Regulog: HrcA - Listeriaceae
Regulator type: Transcription factor
Regulation mode: repressor
Size: 6 genes in 2 operons
Method: comparative genomics reconstruction; positions are relative to the first gene's start codon

Regulated operons:
- groS-groL. Site: TTAGCACTCTGATGCGTCGAGTGCTAA at -65 (score 7.3). Genes: groS (lwe2090): Heat shock protein 60 family co-chaperone GroES; groL (lwe2089): Heat shock protein 60 family chaperone GroEL.
- hrcA-grpE-dnaK-dnaJ. Site: TTAGCACTTGATGTTATTGAGTGCTAA at -41 (score 7.4). Genes: hrcA (lwe1490): Heat shock response transcriptional regulator HrcA, HrcA family; grpE (lwe1489): Heat shock protein GrpE; dnaK (lwe1488): Chaperone protein DnaK; dnaJ (lwe1487): Chaperone protein DnaJ.
